Olfr1411 (MGI:MGI:3031245)
GO-CAM causal activity model. Organism: Mus musculus.

Annotated activities:
- Or9s15 acts causally upstream of or within sensory perception of smell [sequence alignment: PMID 14611657]
- Or9s15 acts causally upstream of or within G protein-coupled receptor signaling pathway [sequence alignment: PMID 14611657]
- Or9s15 has olfactory receptor activity [sequence alignment: PMID 14611657]
Other statements:
- Or9s15 (located in membrane) [sequence alignment: PMID 14611657]